SynGO synapse annotation of Tnc
Organism: Rattus norvegicus
Type: Gene Ontology causal activity model
Rationale: Fig. 1I shows tenascin-C-immunolabeled gold particles in the synaptic cleft of a calyx in a crista peripheral zone. Of note, gold labelling seems to be localized primarily outside of glutamate release sites (ribbons). The synapse investigated in this paper is a glutamatergic synapse in the vestibular organ in the inner ear that closely resembles cochlear hair cell ribbon synapses (PMID: 16944206) 18/01/2021 Dnyanada: The authors refer to Table1 for information on antibody specificity. The Anti-Tenascin antibody was checked for cross-reactivity by pre-adsorption with Tenascin peptide as described in PMID: 20155736. This data could not be retrieved.. Experimental description: Adult Long-Evans rats of both sexes were deeply anesthetized with Nembutal (80 mg/kg)... (p. 10102) antibody: Tenascin-C (rb), Chemicon/Millipore, AB19013

Annotated activities:
1. activity of Tnc [PMID 21734302]
   occurs in: extracellular matrix of synaptic cleft (part of glutamatergic synapse) [PMID 21734302]

Gene products: Tnc